DDIT3 Targets Innate Immunity via the DDIT3-OTUD1-MAVS Pathway To Promote Bovine Viral Diarrhea Virus Replication
DDIT3 Targets Innate Immunity via the DDIT3-OTUD1-MAVS Pathway To Promote Bovine Viral Diarrhea Virus Replication. Song Wang, et al. J Virol. 2021 Mar;95(6):e02351-20. PMC8094964, F10

Model depicting viral infection promotion by DDIT3-OTUD1-MAVS pathway activation during BVDV infection. The upregulated expression of DDIT3 caused by BVDV infection induced increased levels of OTUD1 expression by activating NF-κB, thereby promoting the expression of the E3 ubiquitin ligase Smurf1. Smurf1 promoted the ubiquitination of MAVS, thereby blocking signal transmission by antiviral signaling pathways and inhibiting the expression of IFN-I and ISGs.

Automatic matches of the figure's words to Homo sapiens gene names (unchecked): DDIT3, OTUD1, SMURF1, MAVS, MX1
